Curated chemical-gene interactions, Comparative Toxicogenomics Database
Organism: Homo sapiens

Interactions in context:
- CYP3A4 protein affects the reaction [the compound results in increased activity of CASP3 protein] (PMID 19005028)
- CYP3A4 protein affects the reaction [the compound results in increased activity of CASP7 protein] (PMID 19005028)
- CYP3A4 protein results in increased metabolism of and results in increased activity of the compound (PMID 19005028)
- the compound inhibits the reaction [SLC22A2 protein results in increased uptake of 4-(4-dimethylaminostyryl)-1-methylpyridinium] (PMID 21599003)

Compound: nimetazepam (MeSH C002714)
